Text mining of the figure suggests these Homo sapiens genes: CTNNB1, TCF4, FGF10

Caption: Schematic diagram of the role of liraglutide in regulating hCMSC paracrine and SPC expression. Liraglutide bound to GLP-1R with a consequent of cAMP production. Then, the PKAc activation induces β-catenin Ser675 phosphorylation, which results in β-catenin nuclear translocation and subsequent promotion of TCF-4 bounding to downstream DNA promoter SPC, Ang-1, and FGF-10 genes in hCMSCs. Finally, hCMSCs SPC, Ang-1, and FGF-10 expressions are enhanced and subsequently attenuate lung repair in the ALI model
Paper: Effect of hCMSCs and liraglutide combination in ALI through cAMP/PKAc/β-catenin signaling pathway. Yun Feng, et al. Stem Cell Res Ther. 2020;11:2. PMC6942368, F7
Pathway figure: Role of liraglutide in regulating hCMSC paracrine and SPC expression
